Organism: Escherichia coli (strain SE11)

Member: Galactokinase, gene galK (ECSE_0810), UniProt B6I7R1, EC 2.7.1.6
  alpha-D-galactose + ATP = alpha-D-galactose 1-phosphate + ADP + H(+) [RHEA:13553]
  Location: Cytoplasm
  Evidence for the pathway: by sequence model

Pathway: galactose metabolism (carbohydrate metabolism) in Escherichia coli (strain SE11).
